Metabolomic Profiling Reveals Common Metabolic Alterations in Plasma of Patients with Toxoplasma Infection and Schizophrenia
Metabolomic Profiling Reveals Common Metabolic Alterations in Plasma of Patients with Toxoplasma Infection and Schizophrenia. Emelia Osman, et al. Genes (Basel). 2022 Aug;13(8):1482. PMC9408728, F3

Alteration of the purine catabolic pathway in Toxoplasma infection and schizophrenia. The down arrow indicates a down-regulated level. AMP: adenosine monophosphate; GMP: guanosine monophosphate; IMP: inosine monophosphate.

Automatic matches of the figure's words to Homo sapiens gene names (unchecked): NT5C2, APRT, MFAP1, IMPA1, BRAP
